calcium release-activated calcium channel protein 3
KEGG ortholog K16058
Symbol: ORAI3

[Pathways]
  Calcium signaling pathway (map04020)

[Functional classification]
  KEGG Orthology (KO) > Brite Hierarchies > Protein families: signaling and cellular processes > Ion channels
  Ion channels > Other channels > Calcium channel, calcium release-activated (Orai)

[Genes in model organisms]
  Homo sapiens (human): ORAI3
  Mus musculus (house mouse): Orai3
  Rattus norvegicus (rat): Orai3

[Cross-references]
  TC: 1.A.52.1.2

[References]
  Demuro A et al. Subunit stoichiometry of human Orai1 and Orai3 channels in closed and open states. Proc Natl Acad Sci U S A 108:17832-7 (2011) doi:10.1073/pnas.1114814108
  Mignen O et al. The molecular architecture of the arachidonate-regulated Ca2+-selective ARC channel is a pentameric assembly of Orai1 and Orai3 subunits. J Physiol 587:4181-97 (2009) doi:10.1113/jphysiol.2009.174193
  Motiani RK et al. Orai3 is an estrogen receptor alpha-regulated Ca(2)(+) channel that promotes tumorigenesis. FASEB J 27:63-75 (2013) doi:10.1096/fj.12-213801
